Reaction catalysed:
- (E)-feruloylacetyl-CoA + (E)-4-coumaroyl-CoA + H2O = demethoxycurcumin + CO2 + 2 CoA
- (4-coumaroyl)acetyl-CoA + 4-coumaroyl-CoA + H2O = bisdemethoxycurcumin + CO2 + 2 CoA
Rhea reactions: (4-coumaroyl)acetyl-CoA + 4-coumaroyl-CoA + H2O = bisdemethoxycurcumin + CO2 + 2 CoA (RHEA:35119); (E)-feruloylacetyl-CoA + (E)-4-coumaroyl-CoA + H2O = demethoxycurcumin + CO2 + 2 CoA (RHEA:35139)
Pathways recorded on its proteins:
- Secondary metabolite biosynthesis; flavonoid biosynthesis (1)

Swiss-Prot proteins (1 in 1 organisms):
- Curcuma longa (Turmeric) (Curcuma domestica): CURS3 (C6L7V9)

This is EC 2.3.1.219, demethoxycurcumin synthase.
Class: Transferases (EC 2.-.-.-) > Acyltransferases (EC 2.3.-.-) > Transferring groups other than amino-acyl groups (EC 2.3.1.-)
Comments:
- A polyketide synthase from the plant Curcuma longa (turmeric).
- Three isoforms exist, CURS1, CURS2 and CURS3.
- While CURS1 and CURS2 prefer feruloyl-CoA as a starter substrate (cf. EC 2.3.1.217), CURS3 can accept 4-coumaroyl-CoA equally well.
